Organism: Homo sapiens

Receptors in cell-cell communication lists:
- KIT (Mast/stem cell growth factor receptor Kit): listed by Cellinker (via LIANA)

Ligand: CD63
Protein name: CD63 antigen